Organism: Porphyromonas gingivalis (strain ATCC BAA-308 / W83)

Sub-pathway: isopentenyl diphosphate from 1-deoxy-D-xylulose 5-phosphate
Step 1 of 6: 1-deoxy-D-xylulose 5-phosphate reductoisomerase, gene dxr (PG_1364), UniProt Q7MUW3, EC 1.1.1.267
  1-deoxy-D-xylulose 5-phosphate + NADPH + H(+) => 2-C-methyl-D-erythritol 4-phosphate + NADP(+) [RHEA:13717]
  Cofactors: Mg(2+), Mn(2+)
  Function: Catalyzes the NADPH-dependent rearrangement and reduction of 1-deoxy-D-xylulose-5-phosphate (DXP) to 2-C-methyl-D-erythritol 4-phosphate (MEP).
  Evidence for the pathway: by sequence model
Step 2 of 6: 2-C-methyl-D-erythritol 4-phosphate cytidylyltransferase, gene ispD (PG_1434), UniProt Q7MUQ9, EC 2.7.7.60
  2-C-methyl-D-erythritol 4-phosphate + CTP + H(+) = 4-CDP-2-C-methyl-D-erythritol + diphosphate [RHEA:13429]
  Function: Catalyzes the formation of 4-diphosphocytidyl-2-C-methyl-D-erythritol from CTP and 2-C-methyl-D-erythritol 4-phosphate (MEP).
  Evidence for the pathway: by sequence model
Step 3 of 6: 4-diphosphocytidyl-2-C-methyl-D-erythritol kinase, gene ispE (PG_0935), UniProt Q7MVU8, EC 2.7.1.148
  4-CDP-2-C-methyl-D-erythritol + ATP = 4-CDP-2-C-methyl-D-erythritol 2-phosphate + ADP + H(+) [RHEA:18437]
  Function: Catalyzes the phosphorylation of the position 2 hydroxy group of 4-diphosphocytidyl-2C-methyl-D-erythritol.
  Evidence for the pathway: by sequence model
Step 4 of 6: 2-C-methyl-D-erythritol 2,4-cyclodiphosphate synthase, gene ispF (PG_0028), UniProt Q7MXX0, EC 4.6.1.12
  4-CDP-2-C-methyl-D-erythritol 2-phosphate = 2-C-methyl-D-erythritol 2,4-cyclic diphosphate + CMP [RHEA:23864]
  Cofactors: a divalent metal cation
  Evidence for the pathway: by sequence model
Step 5 of 6: 4-hydroxy-3-methylbut-2-en-1-yl diphosphate synthase (flavodoxin), gene ispG (PG_0952), UniProt Q7MVT7, EC 1.17.7.3
  (2E)-4-hydroxy-3-methylbut-2-enyl diphosphate + oxidized [flavodoxin] + H2O + 2 H(+) = 2-C-methyl-D-erythritol 2,4-cyclic diphosphate + reduced [flavodoxin] [RHEA:43604]
  Cofactors: [4Fe-4S] cluster
  Function: Converts 2C-methyl-D-erythritol 2,4-cyclodiphosphate (ME-2,4cPP) into 1-hydroxy-2-methyl-2-(E)-butenyl 4-diphosphate.
  Evidence for the pathway: by sequence model
Step 6 of 6: 4-hydroxy-3-methylbut-2-enyl diphosphate reductase, gene ispH (PG_0604), UniProt Q7MWK6, EC 1.17.7.4
  isopentenyl diphosphate + 2 oxidized [2Fe-2S]-[ferredoxin] + H2O = (2E)-4-hydroxy-3-methylbut-2-enyl diphosphate + 2 reduced [2Fe-2S]-[ferredoxin] + 2 H(+) [RHEA:24488]
  dimethylallyl diphosphate + 2 oxidized [2Fe-2S]-[ferredoxin] + H2O = (2E)-4-hydroxy-3-methylbut-2-enyl diphosphate + 2 reduced [2Fe-2S]-[ferredoxin] + 2 H(+) [RHEA:24825]
  Cofactors: [4Fe-4S] cluster
  Evidence for the pathway: by sequence model

Pathway: isopentenyl diphosphate biosynthesis via DXP pathway (isoprenoid biosynthesis) in Porphyromonas gingivalis (strain ATCC BAA-308 / W83).
